FA core complex 1 (Fanconi anemia core complex 1)

Organism: Homo sapiens

Subunits:
Fanconi anemia group A protein (FANCA, UniProt O15360). DNA repair protein that may operate in a postreplication repair or a cell cycle checkpoint function. May be involved in interstrand DNA cross-link repair and in the maintenance of normal chromosome stability.
Fanconi anemia group C protein (FANCC, UniProt Q00597). DNA repair protein that may operate in a postreplication repair or a cell cycle checkpoint function. May be implicated in interstrand DNA cross-link repair and in the maintenance of normal chromosome stability. Upon IFNG induction, may facilitate STAT1 activation by recruiting STAT1 to IFNGR1.
Fanconi anemia group E protein (FANCE, UniProt Q9HB96). As part of the Fanconi anemia (FA) complex functions in DNA cross-links repair. Required for the nuclear accumulation of FANCC and provides a critical bridge between the FA complex and FANCD2.
Fanconi anemia group F protein (FANCF, UniProt Q9NPI8). DNA repair protein that may operate in a postreplication repair or a cell cycle checkpoint function. May be implicated in interstrand DNA cross-link repair and in the maintenance of normal chromosome stability (By similarity).
Fanconi anemia group G protein (FANCG, UniProt O15287). DNA repair protein that may operate in a postreplication repair or a cell cycle checkpoint function. May be implicated in interstrand DNA cross-link repair and in the maintenance of normal chromosome stability. Candidate tumor suppressor gene.